A biochemical reaction

Equation
Glycerol + NADP+ <=> Glycerone + NADPH + H+

Compounds
* NADPH (C00005, C21H30N7O17P3)
* NADP+ (C00006, C21H29N7O17P3)
* H+ (C00080, H)
* Glycerol (C00116, C3H8O3)
* Glycerone (C00184, C3H6O3)

Substrate-product pairs
* NADPH / NADP+ (RC00001)
* Glycerol / Glycerone (RC00029)

Pathways
* Glycerolipid metabolism (map00561)
* Metabolic pathways (map01100)
* Biosynthesis of secondary metabolites (map01110)

The reaction described above: glycerol:NADP+ 2-oxidoreductase (glycerone-forming)
KEGG reaction R01039

Enzymes
* glycerol 2-dehydrogenase (NADP+) (EC 1.1.1.156)

Orthologs
* glycerol 2-dehydrogenase (NADP+) (GCY1, K18097): budding yeast GCY1

Cross-references
* RHEA: 12756
